Reactions with no subsystem in Gloeocapsopsis dulcis (part 1 of 3)
Subsystem of Moore2023 - Gloeocapsopsis dulcis model  (BioModels MODEL2303050001), a genome-scale metabolic model of Gloeocapsopsis dulcis. It holds 373 reactions.

- R-3-Hydroxyoctadecanoyl-acyl-carrierprotein- <=> H2O + trans-octadec-2-enoyl-[acyl-carrier protein] in the cytosol. 3-hydroxyacyl-[acyl-carrier-protein] dehydratase (n-C18:0) (EC 4.2.1.61), no gene assigned.
- NADH + H+ + trans-octadec-2-enoyl-[acyl-carrier protein] <=> NAD + Octadecanoyl-ACP in the cytosol. enoyl-[acyl-carrier-protein] reductase (NADH) (n-C18:0) (EC 1.3.1.9), no gene assigned.
- 2 H+ + 1-octadecanoyl-sn-glycerol 3-phosphate + Octadecanoyl-ACP => 1,2-dioctadecanoyl-sn-glycerol 3-phosphate + ACP in the cytosol. 1-octadecanoyl-sn-glycerol 3-phosphate O-acyltransferase (n-C18:0) (EC 2.3.1.51), no gene assigned.
- ATP + Decanoate + ACP => PPi + AMP + H+ + Decanoyl-ACP in the cytosol. acyl-[acyl-carrier-protein] synthetase  (n-C10:0) (EC 6.2.1.20), no gene assigned.
- Malonyl-acyl-carrierprotein- + Malonyl-acp-methyl-ester <=> CO2 + ACP + 3-Ketoglutaryl-ACP-methyl-ester in the cytosol. 3-oxo-glutaryl-[acp] methyl ester synthase, no gene assigned.
- Octanoyl-ACP + Gcv-H <=> H+ + ACP + N(6)-octanoyl-L-lysine residue in the cytosol. octanoyl:GcvH transferase (EC 2.3.1.181), no gene assigned.
- ATP + ddca + ACP => PPi + AMP + H+ + Dodecanoyl-ACP in the cytosol. laurate-[acyl-carrier-protein] ligase (EC 6.2.1.20), no gene assigned.
- Glycerol-3-phosphate + Dodecanoyl-ACP => ACP + 1-dodecanoyl-sn-glycerol 3-phosphate in the cytosol. glycerol-3-phosphate acyltransferase (C12:0) (EC 2.3.1.15), no gene assigned.
- ATP + ACP + tetradecenoate => PPi + AMP + 2 H+ + Tetradecenoyl-ACP in the cytosol. acyl-[acyl-carrier-protein] synthetase  (n-C14:1) (EC 6.2.1.20), no gene assigned.
- 2 H+ + Glycerol-3-phosphate + Tetradecenoyl-ACP => ACP + 1-tetradec-7-enoyl-sn-glycerol 3-phosphate in the cytosol. glycerol-3-phosphate acyltransferase (C14:1) (EC 2.3.1.15), no gene assigned.
- CoA + H+ + Octodecanoyl-ACP <=> strcoa + ACP in the cytosol. stearyl-ACP:[acyl-carrier-protein] transferase (EC 2.3.1.3), no gene assigned.
- CoA + Myristoyl-ACP <=> Myristoyl-CoA + ACP in the cytosol. [Acyl-carrier-protein] acetyltransferase, no gene assigned.
- ATP + ACP + hexadecenoate => PPi + AMP + 2 H+ + Hexadecenoyl-ACP in the cytosol. acyl-[acyl-carrier-protein] synthetase  (n-C16:1) (EC 6.2.1.20), no gene assigned.
- 0.394338 L-Alanine + 0.139851 L-Tyrosine + 0.0485214 L-Cysteine + 0.00287811 Pyridoxal phosphate + 0.00287811 Cl- + 0.192402 L-Lysine + 48.7734 H2O + 0.00287811 CoA + 0.179109 L-Phenylalanine + 0.00287811 FMN + Protein biosynthesis + 0.0401875 Stearoylcardiolipin (B. subtilis) + 0.254588 L-Arginine + 0.00287811 FAD + 0.111043 CTP + 0.00287811 Sulfate + 0.265465 L-Threonine + 53.4392 ATP + 0.0401875 phosphatidylethanolamine dioctadecanoyl + 0.00287811 Ubiquinone-8 + 0.00287811 Ca2+ + 0.297396 L-Isoleucine + 0.00287811 S-Adenosyl-L-methionine + 0.00287811 BIOT + 0.296674 Glycine + 0.00287811 2-Demethylmenaquinone 8 + 0.00287811 Heme + 0.275777 L-Glutamine + 0.0214124 dGTP + 0.00287811 K+ + DNA replication + 0.00287811 Calomide + 0.00287811 5-Methyltetrahydrofolate + 0.120115 GTP + 0.262386 L-Glutamate + 0.00287811 Spermidine + 0.00287811 UDP-N-acetylglucosamine + 0.00847817 Bactoprenyl diphosphate + 0.286521 L-Serine + 0.214665 L-Proline + RNA transcription + 0.00287811 TPP + 0.00847817 Peptidoglycan polymer (n subunits) + 0.00287811 Cu2+ + 0.00287811 Tetrahydrofolate + 0.00287811 ACP + 0.00287811 10-Formyltetrahydrofolate + 0.00287811 Siroheme + 0.146529 UTP + 0.00287811 NADP + 0.503763 L-Leucine + 0.0290346 dATP + 0.186925 L-Asparagine + 0.00287811 Menaquinone 8 + 0.00287811 Fe2+ + 0.00287811 Co2+ + 0.00287811 fe3 + 0.00287811 Mg + 0.31864 L-Valine + 0.00287811 Zn2+ + 0.0289416 TTP + 0.00287811 Mn2+ + 0.00847817 core oligosaccharide lipid A + 0.216378 L-Aspartate + 0.00287811 NAD + 0.0670299 L-Tryptophan + 0.0401875 Phosphatidylglycerol dioctadecanoyl + 0.00287811 Riboflavin + 0.0214323 dCTP + 0.00287811 GSH + 0.0907837 L-Histidine + 0.0854056 L-Methionine + 0.00287811 Putrescine + 0.00601615 beta-Carotene + 0.210311 Glycogen => 0.00287811 apo-ACP + 0.00287811 Dimethylbenzimidazole + 0.631357 PPi + Biomass + 53.3471 Phosphate + 53.35 ADP + 0.00287811 Cobinamide + 0.00847817 Peptidoglycan polymer (n-1 subunits) + 53.35 H+ in the cytosol. bio2 biomass (bio2 auto biomass), no gene assigned.
- Undecaprenyl-diphospho-N-acetylmuramoyl--N-acetylglucosamine-L-ala-D-glu-meso-2-6-diaminopimeloyl-D-ala-D-ala + Peptidoglycan polymer (n-1 subunits) <=> Bactoprenyl diphosphate + Peptidoglycan polymer (n subunits) in the cytosol. Peptidoglycan subunit synthesis, no gene assigned.
- Prenol-45n teichoic acid-glucose substituted + Peptidoglycan polymer (n-1 subunits) <=> H+ + Undecaprenylphosphate + glycerol teichoic acid (n=45), linked, glucose substituted in the cytosol. Teichoic acid (glucose substituted) export (EC 3.6.3.40), no gene assigned.
- Prenol-45n teichoic acid-alanine substituted + Peptidoglycan polymer (n-1 subunits) <=> H+ + Undecaprenylphosphate + glycerol teichoic acid (n=45), linked, D-ala substituted in the cytosol. Teichoic acid (D-alanine substituted) export (EC 3.6.3.40), no gene assigned.
- Prenol-45n teichoic acid + Peptidoglycan polymer (n-1 subunits) <=> H+ + Undecaprenylphosphate + glycerol teichoic acid (n=45), linked, unsubstituted in the cytosol. Teichoic acid (unsubstituted) export (EC 3.6.3.40), no gene assigned.
- UDP-N-acetylglucosamine + Undecaprenylphosphate <=> UMP + Undecaprenyl diphospho N-acetyl-glucosamine in the cytosol. UDP-N-acetyl-D-glucosamine:undecaprenyl-phosphate N-acetyl-D-glucosamine phosphotransferase (EC 2.7.8.33), no gene assigned.
- 45 UDPglucuronate + 45 UDP-N-acetyl-D-galactosamine <=> 45 UDP + 45 UMP + teichuronic acid (GlcA + GalNac, 45 repeating unit) in the cytosol. teichuronic acid (n=45), unlinked, GalNAc-GlcA repeated, no gene assigned.
- UDP-N-acetyl-D-mannosamine + Undecaprenyl diphospho N-acetyl-glucosamine <=> UDP + N-Acetyl-beta-D-mannosaminyl-1,4-N-acetyl-D- glucosaminyldiphosphoundecaprenol in the cytosol. UDP-N-acetyl-D-mannosamine:N-acetyl-beta-D-glucosaminyldiphosphoundecaprenol beta-1,4-N-acetylmannosaminyltransferase (EC 2.4.1.187), no gene assigned.
- H2O + 1-tetradec-7-enoyl-sn-glycerol 3-phosphate => 2 H+ + Glycerol-3-phosphate + tetradecenoate in the cytosol. Lysophospholipase L1 (2-acylglycerophosphotidate, n-C14:1) (periplasm) (EC 3.1.1.5), no gene assigned.
- H2O + 2-octadec-11-enoyl-sn-glycerol 3-phosphate <=> 2 H+ + Glycerol-3-phosphate + octadecenoate in the cytosol. Lysophospholipase L2 (2-acylglycerophosphotidate, n-C18:1) (EC 3.1.1.5), no gene assigned.
- H2O + 1-octadecanoyl-sn-glycerol 3-phosphate <=> H+ + Glycerol-3-phosphate + ocdca in the cytosol. Lysophospholipase L1 (2-acylglycerophosphotidate, n-C18:0) (periplasm) (EC 3.1.1.5), no gene assigned.
- H2O + 1-tetradecanoyl-sn-glycerol 3-phosphate <=> H+ + Glycerol-3-phosphate + Myristic acid in the cytosol. Lysophospholipase L1 (2-acylglycerophosphotidate, n-C14:0) (periplasm) (EC 3.1.1.5), no gene assigned.
- CDP-1,2-dioctadecanoylglycerol + Glycerol-3-phosphate => CMP + Phosphatidylglycerophosphate dioctadecanoyl in the cytosol. Phosphatidylglycerol synthase (n-C18:0) (EC 2.7.8.5), no gene assigned.
- H2O + Phosphatidylglycerophosphate dioctadecanoyl => H+ + Phosphatidylglycerol dioctadecanoyl + Phosphate in the cytosol. phosphatidylglycerol phosphate phosphatase (n-C18:0) (EC 3.1.3.27), no gene assigned.
- 2 Phosphatidylglycerol dioctadecanoyl => Glycerol + Stearoylcardiolipin (B. subtilis) in the cytosol. stearoyl-cardiolipin synthase, no gene assigned.
- H2O + 1-hexadecanoyl-sn-glycerol 3-phosphate <=> 2 H+ + Glycerol-3-phosphate + Palmitate in the cytosol. Lysophospholipase L1 (2-acylglycerophosphotidate, n-C16:0) (periplasm) (EC 3.1.1.5), no gene assigned.
- H2O + 2-dodecanoyl-sn-glycerol 3-phosphate <=> 2 H+ + Glycerol-3-phosphate + ddca in the cytosol. Lysophospholipase L2 (2-acylglycerophosphotidate, n-C12:0) (EC 3.1.1.5), no gene assigned.
- H2O + 2-hexadecanoyl-sn-glycerol 3-phosphate <=> 2 H+ + Glycerol-3-phosphate + Palmitate in the cytosol. Lysophospholipase L2 (2-acylglycerophosphotidate, n-C16:0) (EC 3.1.1.5), no gene assigned.
- 2 H+ + Glycerol-3-phosphate + Palmitoyl-ACP => ACP + 1-hexadecanoyl-sn-glycerol 3-phosphate in the cytosol. glycerol-3-phosphate acyltransferase (C16:0) (EC 2.3.1.15), no gene assigned.
- H2O + 1-hexadec-9-enoyl-sn-glycerol 3-phosphate <=> 2 H+ + Glycerol-3-phosphate + hexadecenoate in the cytosol. Lysophospholipase L1 (2-acylglycerophosphotidate, n-C16:1) (periplasm) (EC 3.1.1.5), no gene assigned.
- H2O + 2-octadecanoyl-sn-glycerol 3-phosphate <=> 2 H+ + Glycerol-3-phosphate + ocdca in the cytosol. Lysophospholipase L2 (2-acylglycerophosphotidate, n-C18:0) (EC 3.1.1.5), no gene assigned.
- H2O + 1-octadec-11-enoyl-sn-glycerol 3-phosphate <=> 2 H+ + Glycerol-3-phosphate + octadecenoate in the cytosol. Lysophospholipase L1 (2-acylglycerophosphotidate, n-C18:1) (periplasm) (EC 3.1.1.5), no gene assigned.
- H2O + Glycerophosphoserine <=> L-Serine + H+ + Glycerol-3-phosphate in the cytosol. Glycerophosphodiester phosphodiesterase (Glycerophosphoserine) (EC 3.1.4.46), no gene assigned.
- L-Serine + CDP-1,2-dioctadecanoylglycerol => CMP + 2 H+ + phosphatidylserine dioctadecanoyl in the cytosol. Phosphatidylserine syntase (n-C18:0) (EC 2.7.8.8), no gene assigned.
- 2 H+ + phosphatidylserine dioctadecanoyl => phosphatidylethanolamine dioctadecanoyl + CO2 in the cytosol. Phosphatidylserine decarboxylase (n-C18:0) (EC 4.1.1.65), no gene assigned.
- L-Serine + Homocysteine <=> H2O + Cystathionine in the cytosol. L-Serine hydro-lyase (adding homocysteine) (EC 4.2.1.22), no gene assigned.
- H2O + 2-tetradecanoyl-sn-glycerol 3-phosphate <=> 2 H+ + Glycerol-3-phosphate + Myristic acid in the cytosol. Lysophospholipase L2 (2-acylglycerophosphotidate, n-C14:0) (EC 3.1.1.5), no gene assigned.
- H2O + 1-dodecanoyl-sn-glycerol 3-phosphate <=> H+ + Glycerol-3-phosphate + ddca in the cytosol. Lysophospholipase L1 (2-acylglycerophosphotidate, n-C12:0) (periplasm) (EC 3.1.1.5), no gene assigned.
- H2O + 2-hexadec-9-enoyl-sn-glycerol 3-phosphate <=> 2 H+ + Glycerol-3-phosphate + hexadecenoate in the cytosol. Lysophospholipase L2 (2-acylglycerophosphotidate, n-C16:1) (EC 3.1.1.5), no gene assigned.
- H2O + 2-Acyl-sn-glycero-3-phosphoglycerol hexadec-9-enoyl <=> H+ + Glycerophosphoglycerol + hexadecenoate in the cytosol. Lysophospholipase L2 (2-acylglycerophosphoglycerol, n-C16:1) (EC 3.1.1.5), no gene assigned.
- H2O + 2-Acyl-sn-glycero-3-phosphoglycerol dodecanoyl <=> H+ + ddca + Glycerophosphoglycerol in the cytosol. Lysophospholipase L2 (2-acylglycerophosphoglycerol, n-C12:0) (EC 3.1.1.5), no gene assigned.
- H2O + 1-Acyl-sn-glycero-3-phosphoethanolamine dodecanoyl <=> H+ + Glycerophosphoethanolamine + ddca in the cytosol. Lysophospholipase L1 (2-acylglycerophosphoethanolamine, n-C12:0) (periplasm) (EC 3.1.1.5), no gene assigned.
- H2O + 1-Acyl-sn-glycero-3-phosphoethanolamine tetradec-7-enoyl <=> H+ + Glycerophosphoethanolamine + tetradecenoate in the cytosol. Lysophospholipase L1 (2-acylglycerophosphoethanolamine, n-C14:1) (periplasm) (EC 3.1.1.5), no gene assigned.
- H2O + 2-Acyl-sn-glycero-3-phosphoethanolamine tetradecanoyl <=> H+ + Glycerophosphoethanolamine + Myristic acid in the cytosol. Lysophospholipase L2 (2-acylglycerophosphoethanolamine, n-C14:0) (EC 3.1.1.5), no gene assigned.
- H2O + L-2-Lysophosphatidylethanolamine <=> H+ + Glycerophosphoethanolamine + octadecenoate in the cytosol. Lysophospholipase L1 (2-acylglycerophosphoethanolamine, n-C18:1) (periplasm) (EC 3.1.1.5), no gene assigned.
- H2O + 2-Acyl-sn-glycero-3-phosphoethanolamine hexadec-9-enoyl <=> H+ + Glycerophosphoethanolamine + hexadecenoate in the cytosol. Lysophospholipase L2 (2-acylglycerophosphoethanolamine, n-C16:1) (EC 3.1.1.5), no gene assigned.
- H2O + 1-Acyl-sn-glycero-3-phosphoethanolamine hexadec-9-enoyl <=> H+ + Glycerophosphoethanolamine + hexadecenoate in the cytosol. Lysophospholipase L1 (2-acylglycerophosphoethanolamine, n-C16:1) (periplasm) (EC 3.1.1.5), no gene assigned.
- H2O + 2-Acyl-sn-glycero-3-phosphoethanolamine octadec-11-enoyl <=> H+ + Glycerophosphoethanolamine + octadecenoate in the cytosol. Lysophospholipase L2 (2-acylglycerophosphoethanolamine, n-C18:1) (EC 3.1.1.5), no gene assigned.
- H2O + 2-Acyl-sn-glycero-3-phosphoethanolamine dodecanoyl <=> H+ + Glycerophosphoethanolamine + ddca in the cytosol. Lysophospholipase L2 (2-acylglycerophosphoethanolamine, n-C12:0) (EC 3.1.1.5), no gene assigned.
- H2O + 2-Acyl-sn-glycero-3-phosphoethanolamine (n-C16:0) <=> H+ + Palmitate + Glycerophosphoethanolamine in the cytosol. Lysophospholipase L2 (2-acylglycerophosphoethanolamine, n-C16:0) (EC 3.1.1.5), no gene assigned.
- H2O + 1-Acyl-sn-glycero-3-phosphoglycerol hexadecanoyl <=> H+ + Palmitate + Glycerophosphoglycerol in the cytosol. Lysophospholipase L1 (2-acylglycerophosphoglycerol, n-C16:0) (periplasm) (EC 3.1.1.5), no gene assigned.
- H2O + 2-Acyl-sn-glycero-3-phosphoglycerol hexadecanoyl <=> H+ + Palmitate + Glycerophosphoglycerol in the cytosol. Lysophospholipase L2 (2-acylglycerophosphoglycerol, n-C16:0) (EC 3.1.1.5), no gene assigned.
- H2O + 1-Acyl-sn-glycero-3-phosphoethanolamine hexadecanoyl <=> H+ + Palmitate + Glycerophosphoethanolamine in the cytosol. Lysophospholipase L1 (2-acylglycerophosphoethanolamine, n-C16:0) (periplasm) (EC 3.1.1.5), no gene assigned.
- H2O + 1-Acyl-sn-glycero-3-phosphoethanolamine tetradecanoyl <=> H+ + Glycerophosphoethanolamine + Myristic acid in the cytosol. Lysophospholipase L1 (2-acylglycerophosphoethanolamine, n-C14:0) (periplasm) (EC 3.1.1.5), no gene assigned.
- H2O + 2-Acyl-sn-glycero-3-phosphoethanolamine (n-C18:0) <=> H+ + Glycerophosphoethanolamine + ocdca in the cytosol. Lysophospholipase L2 (2-acylglycerophosphoethanolamine, n-C18:0) (EC 3.1.1.5), no gene assigned.
- H2O + 1-Acyl-sn-glycero-3-phosphoglycerol octadecanoyl <=> H+ + ocdca + Glycerophosphoglycerol in the cytosol. Lysophospholipase L1 (2-acylglycerophosphoglycerol, n-C18:0) (periplasm) (EC 3.1.1.5), no gene assigned.
- H2O + 2-Acyl-sn-glycero-3-phosphoglycerol octadecanoyl <=> H+ + ocdca + Glycerophosphoglycerol in the cytosol. Lysophospholipase L2 (2-acylglycerophosphoglycerol, n-C18:0) (EC 3.1.1.5), no gene assigned.
- ATP + CoA + ocdca => PPi + AMP + H+ + strcoa in the cytosol. acyl-coenzyme A ligase (EC 6.2.1.3), no gene assigned.
- H2O + 1-Acyl-sn-glycero-3-phosphoglycerol tetradecanoyl <=> H+ + Glycerophosphoglycerol + Myristic acid in the cytosol. Lysophospholipase L1 (2-acylglycerophosphoglycerol, n-C14:0) (periplasm) (EC 3.1.1.5), no gene assigned.
- H2O + Glycerophosphoglycerol => H+ + Glycerol-3-phosphate + Glycerol in the cytosol. Glycerophosphodiester phosphodiesterase (Glycerophosphoglycerol) (EC 3.1.4.46), no gene assigned.
- H2O + 2-Acyl-sn-glycero-3-phosphoglycerol tetradecanoyl <=> H+ + Glycerophosphoglycerol + Myristic acid in the cytosol. Lysophospholipase L2 (2-acylglycerophosphoglycerol, n-C14:0) (EC 3.1.1.5), no gene assigned.
- H2O + 1-Acyl-sn-glycero-3-phosphoglycerol tetradec-7-enoyl <=> H+ + Glycerophosphoglycerol + tetradecenoate in the cytosol. Lysophospholipase L1 (2-acylglycerophosphoglycerol, n-C14:1) (periplasm) (EC 3.1.1.5), no gene assigned.
- H2O + 1-Acyl-sn-glycero-3-phosphoglycerol dodecanoyl <=> H+ + ddca + Glycerophosphoglycerol in the cytosol. Lysophospholipase L1 (2-acylglycerophosphoglycerol, n-C12:0) (periplasm) (EC 3.1.1.5), no gene assigned.
- H2O + 1-Acyl-sn-glycero-3-phosphoglycerol hexadec-9-enoyl <=> H+ + Glycerophosphoglycerol + hexadecenoate in the cytosol. Lysophospholipase L1 (2-acylglycerophosphoglycerol, n-C16:1) (periplasm) (EC 3.1.1.5), no gene assigned.
- H2O + 1-Acyl-sn-glycero-3-phosphoglycerol octadec-11-enoyl <=> H+ + Glycerophosphoglycerol + octadecenoate in the cytosol. Lysophospholipase L1 (2-acylglycerophosphoglycerol, n-C18:1) (periplasm) (EC 3.1.1.5), no gene assigned.
- H2O + 2-Acyl-sn-glycero-3-phosphoglycerol octadec-11-enoyl <=> H+ + Glycerophosphoglycerol + octadecenoate in the cytosol. Lysophospholipase L2 (2-acylglycerophosphoglycerol, n-C18:1) (EC 3.1.1.5), no gene assigned.
- ATP + CoA + octadecenoate => PPi + AMP + Octadecenoyl-CoA in the cytosol. fatty-acid--CoA ligase (octadecenoate), no gene assigned.
- ATP + CoA + hexadecenoate => PPi + AMP + Hexadecenoyl-CoA in the cytosol. fatty-acid--CoA ligase (hexadecenoate), peroxisomal, no gene assigned.
- ATP + CoA + Myristic acid => PPi + AMP + H+ + Myristoyl-CoA in the cytosol. acyl-coenzyme A ligase (EC 6.2.1.3), no gene assigned.
- NADPH + H+ + 3-Ketoglutaryl-ACP-methyl-ester <=> NADP + 3-Hydroxyglutaryl-ACP-methyl-ester in the cytosol. 3-oxo-glutaryl-[acp] methyl ester reductase (EC 1.1.1.100), no gene assigned.
- 3-Hydroxyglutaryl-ACP-methyl-ester => H2O + Enoylglutaryl-ACP-methyl-esters in the cytosol. RXN-11477 (EC 4.2.1.59), no gene assigned.
- NADPH + H+ + Enoylglutaryl-ACP-methyl-esters <=> NADP + Glutaryl-ACP-methyl-esters in the cytosol. RXN-11478 (EC 1.3.1.10), no gene assigned.
- Malonyl-acyl-carrierprotein- + Glutaryl-ACP-methyl-esters => 3-Ketopimeloyl-ACP-methyl-esters + ACP + CO2 in the cytosol. RXN-11479 (EC 2.3.1.41), no gene assigned.
- NADPH + H+ + 3-Ketopimeloyl-ACP-methyl-esters <=> NADP + 3-hydroxypimeloyl-ACP-methyl-esters in the cytosol. 3-oxo-pimeloyl-[acp] methyl ester reductase (EC 1.1.1.100), no gene assigned.
- 3-hydroxypimeloyl-ACP-methyl-esters => H2O + Enoylpimeloyl-ACP-methyl-esters in the cytosol. RXN-11481 (EC 4.2.1.59), no gene assigned.
- NADPH + H+ + Enoylpimeloyl-ACP-methyl-esters <=> NADP + O-[S-(6-methoxycarbonylhexanoyl)pantetheine-4'-phosphoryl]-L-serine(1-) residue in the cytosol. RXN-11482 (EC 1.3.1.10), no gene assigned.
- CTP + 1,2-dioctadecanoyl-sn-glycerol 3-phosphate => PPi + H+ + CDP-1,2-dioctadecanoylglycerol in the cytosol. CDP-diacylglycerol synthetase (n-C18:0) (EC 2.7.7.41), no gene assigned.
- H2O2 + 2-Oxo-6-aminocaproate => H2O + CO2 + 5-Aminopentanoate in the cytosol. RXN-8243, no gene assigned.
- H2O + Ala-Leu => L-Alanine + L-Leucine in the cytosol. aminopeptidase (EC 3.4.13.18), no gene assigned.
- H2O + L-alanylglycine <=> Glycine + L-Alanine in the cytosol. aminopeptidase (EC 3.4.13.18), no gene assigned.
- H2O + Gly-Tyr <=> Glycine + L-Tyrosine in the cytosol. Gly-Try aminopeptidase (EC 3.4.11.2), no gene assigned.
- H2O + Gly-Leu <=> Glycine + L-Leucine in the cytosol. Gly-Leu aminopeptidase (EC 3.4.11.2), no gene assigned.
- H2O + Gly-Gln <=> Glycine + L-Glutamine in the cytosol. aminopeptidase (EC 3.4.13.18), no gene assigned.
- H2O + gly-glu-L <=> L-Glutamate + Glycine in the cytosol. methionyl aminopeptidase, no gene assigned.
- L-Glutamate + H+ + L-3-Cyanoalanine => H2O + CO2 + gamma-Glutamyl-3-aminopropiononitrile in the cytosol. gamma-glutamyltranspeptidase family protein (EC 2.3.2.2), no gene assigned.
- H2O + ala-L-glu-L <=> L-Glutamate + L-Alanine in the cytosol. methionyl aminopeptidase, no gene assigned.
- ATP + L-Glutamate + 10-Formyltetrahydrofolate => ADP + Phosphate + H+ + 10-Formyl-THF-L-glutamate in the cytosol. 10-Formyltetrahydrofolate:L-glutamate ligase (ADP-forming) (EC 6.3.2.12, 6.3.2.17), no gene assigned.
- H2O + H+ + met-L-ala-L <=> L-Alanine + L-Methionine in the cytosol. methionyl aminopeptidase, no gene assigned.
- H2O + ala-L-Thr-L <=> L-Alanine + L-Threonine in the cytosol. methionyl aminopeptidase, no gene assigned.
- H2O + Ala-His <=> L-Alanine + L-Histidine in the cytosol. aminopeptidase (EC 3.4.13.18), no gene assigned.
- H2O + Ala-Gln <=> L-Alanine + L-Glutamine in the cytosol. aminopeptidase (EC 3.4.13.18), no gene assigned.
- H2O + ala-L-asp-L <=> L-Alanine + L-Aspartate in the cytosol. aminopeptidase (EC 3.4.13.18), no gene assigned.
- ATP + L-Aspartate + [L-4-(L-arginin-2-N-yl)aspartic acid]n <=> ADP + Phosphate + Cyanophycin-aspartate in the cytosol. CphA (ambiguous) (EC 6.3.2.29), no gene assigned.
- H2O + gly-asp-L <=> Glycine + L-Aspartate in the cytosol. aminopeptidase (EC 3.4.13.18), no gene assigned.
- H2O + Gly-Phe <=> Glycine + L-Phenylalanine in the cytosol. Gly-Phe aminopeptidase (EC 3.4.11.2), no gene assigned.
- H2O + Gly-Cys <=> Glycine + L-Cysteine in the cytosol. Gly-Cys aminopeptidase (EC 3.4.11.2), no gene assigned.
- H2O + Gly-Met <=> Glycine + L-Methionine in the cytosol. aminopeptidase (EC 3.4.13.18), no gene assigned.
- H2O + gly-asn-L <=> Glycine + L-Asparagine in the cytosol. methionyl aminopeptidase, no gene assigned.
- S-Adenosyl-L-methionine + GTP + A(H2) <=> L-Methionine + H+ + 5'-Deoxyadenosine + an oxidized electron carrier + (8S)-3',8-cyclo-7,8-dihydroguanosine 5'-triphosphate in the cytosol. rxn45425_-_c0_c0 (EC 4.1.99.22), no gene assigned.
- H2O + (8S)-3',8-cyclo-7,8-dihydroguanosine 5'-triphosphate <=> PPi + 8-amino-2,12,12-trihydroxy-4,4a,5a,6,9,10,11,11a,12,12a-decahydro-[1,3,2]dioxaphosphinino[4',5':5,6]pyrano[3,2-g]pteridine 2-oxide in the cytosol. rxn45996_-_c0_c0 (EC 4.6.1.17), no gene assigned.
- H2O + 8-amino-2,12,12-trihydroxy-4,4a,5a,6,9,10,11,11a,12,12a-decahydro-[1,3,2]dioxaphosphinino[4',5':5,6]pyrano[3,2-g]pteridine 2-oxide + 2 Thiocarboxylated-MPT-synthases <=> 4 H+ + Molybdopterin + 2 C-terminal Gly-Gly residue in the cytosol. rxn41896_-_c0_c0 (EC 2.8.1.12), no gene assigned.
- Molybdopterin + 2 MPT-Synthases => H2O + 8-amino-2,12,12-trihydroxy-4,4a,5a,6,9,10,11,11a,12,12a-decahydro-[1,3,2]dioxaphosphinino[4',5':5,6]pyrano[3,2-g]pteridine 2-oxide + 2 Thiocarboxylated-MPT-synthases in the cytosol. thiocarboxylated molybdopterin synthase:cyclic pyranopterin monophosphate sulfurtransferase (EC 2.8.1.12), no gene assigned.
- H+ + Molybdopterin + Mo-molybdopterin <=> H2O + bis(molybdenum cofactor) in the cytosol. rxn41683_-_c0_c0, no gene assigned.
- 2 GTP + bis(molybdenum cofactor) <=> 2 PPi + bis(guanylyl molybdopterin) cofactor in the cytosol. rxn44539_-_c0_c0 (EC 2.7.7.77), no gene assigned.
- 2 H2O + H+ + (2R,5Z)-4-methyl-5-[2-(phosphonatooxy)ethylidene]-2,5-dihydro-1,3-thiazole-2-carboxylate + C-terminal Gly-Gly residue => 1-deoxy-D-xylulose5-phosphate + Iminoglycine + C-terminal Gly-NH-CH(2)-C(O)SH residue in the cytosol. thiazole synthase (EC 2.8.1.10), no gene assigned.
- L-Cysteine + ATP + 1-deoxy-D-xylulose5-phosphate + L-Tyrosine => H2O + PPi + 4-Hydroxy-benzylalcohol + AMP + CO2 + 4-Methyl-5--2-phosphoethyl-thiazole + 2 H+ + L-Alanine in the cytosol. thiazole phosphate synthesis, no gene assigned.
- NAD + 4-Hydroxy-benzylalcohol => p-Hydroxybenzaldehyde + H+ + NADH in the cytosol. 4-hydroxy-benzyl-alcohol dehydrogenase, no gene assigned.